Paraganglioma
Organism: Homo sapiens
Source: DisGeNet, disease

Members (5):
- BAP1, SDHAF2, SDHB, SDHC, SDHD